Defensins

Organism: Homo sapiens
Source: Reactome R-HSA-1461973

The defensins are a family of antimicrobial cationic peptide molecules which in mammals have a characteristic beta-sheet-rich fold and framework of six disulphide-linked cysteines (Selsted & Ouellette 2005, Ganz 2003). Human defensin peptides have two subfamilies, alpha- and beta-defensins, differing in the length of peptide chain between the six cysteines and the order of disulphide bond pairing between them. A third subfamily, the theta defensins, is derived from alpha-defensins prematurely truncated by a stop codon between the third and fourth cysteine residues. The translated products are shortened to nonapeptides, covalently dimerized by disulfide linkages, and cyclized via new peptide bonds between the first and ninth residues. Humans have one pseudogene but no translated representatives of the theta class.
In solution most alpha and beta defensins are monomers but can form dimers and higher order structures.
The primary cellular sources of defensins are neutrophils, epithelial cells and intestinal Paneth cells.Those expressed in neutrophils and the gut are predominantly constitutive, while those in epithelial tissues such as skin are often inducible by proinflammatory stimuli such as LPS or TNF-alpha.
Defensins are translated as precursor polypeptides that include a typical signal peptide or prepiece that is cleaved in the Golgi body, and a propiece, cleaved by differing mechanisms to produce the mature defensin. Mature defensin peptides can be further processed by removal of individual N-terminal residues (Yang et al. 2004). This may be a mechanism to broaden the activity profile of defensins (Ghosh et al. 2002).
Defensins have direct antimicrobial effects and kill a wide range of Gram-positive and negative bacteria, fungi and some viruses. The primary antimicrobial action of defensins is permeabilization of microbial target membranes but several additional mechanisms have been suggested (Brogden 2005, Wilmes et al. 2011). Defensins and related antimicrobial peptides such as cathelicidin bridge the innate and acquired immune responses. In addition to their antimicrobial properties, cathelicidin and several defensins show receptor-mediated chemotactic activity for immune cells such as monocytes, T cells or immature DCs, induce cytokine production by monocytes and epithelial cells, modulate angiogenesis and stimulate wound healing (Yang et al. 1999, 2000, 2004, Rehaume & Hancock 2008, Yeung et al. 2011).
PMID: 21573784, 15032578, 15703760, 15372083, 12021776, 21617811, 10521347, 12949495, 10914484, 19024344, 15908936

Part of: Antimicrobial peptides
Child pathways:
- Beta defensins
- Alpha-defensins

Steps (the source gives no order):

Reaction 1: Pre-pro-defensins are cleaved to remove the signal peptide
Reaction: Pre-pro-defensins => Pro-defensins
Location: Golgi lumen
Pre-pro-defensins are cleaved in the golgi by undefined proteases which remove the signal peptide (Yang et al. 2004, Pazgier et al. 2006). Subsequently, alpha-defensins are cleaved again to produce the biologically active mature peptide. Beta defensins have much shorter propieces and may be active once the signal peptide is removed. Further N-terminal processing of the mature defensin may yield multiple forms of the same peptide (Pazgier et al. 2006).
Where:
  Pre-pro-defensins = any of DEFA1(1-94), DEFA3(1-94), DEFA4(1-96), DEFA5(1-94), DEFA6(1-100), DEFB1(1-68), DEFB4A(1-64), DEFB103A(1-67), DEFB104A(1-72), DEFB105A(1-78), DEFB106A(1-65), DEFB107A(1-70), DEFB108B(1-73), DEFB110(1-67), DEFB112(1-113), DEFB113(?-82), DEFB114(1-69), DEFB115(1-88), DEFB116(1-102), DEFB117(1-?), DEFB118(1-62), DEFB119(1-84), DEFB121(1-76), DEFB123(1-67), DEFB124(1-71), DEFB125(1-67), DEFB126(1-63), DEFB127(1-63), DEFB128(1-93), DEFB129(1-183), DEFB130A(1-79), DEFB130B(1-79), DEFB131(1-70) (DEFB131A), DEFB132(1-95), DEFB133(1-61), DEFB134(1-66), DEFB135(1-77), DEFB136(1-78)
  Pro-defensins = any of DEFA1(20-94), DEFA3(20-94), DEFA4(20-96), DEFA5(20-94), DEFA6(20-100), DEFB1(?-68), DEFB4A(?-64), DEFB103A(23-67), DEFB104A(?-72), DEFB105A(?-78), DEFB106A(?-65), DEFB107A(?-70), DEFB108B(?-73), DEFB110(?-67), DEFB112(?-113), DEFB113(?-82), DEFB114(?-69), DEFB115(?-88), DEFB116(?-102), DEFB117(?-?), DEFB118(?-62), DEFB119(?-84), DEFB121(?-76), DEFB123(?-67), DEFB124(?-71), DEFB125(?-67), DEFB126(?-63), DEFB127(?-63), DEFB128(?-93), DEFB129(?-183), DEFB130A, DEFB130B, DEFB131(?-70) (DEFB131A), DEFB132(?-95), DEFB133(?-61), DEFB134(?-66), DEFB135(?-77), DEFB136(?-78)
PMID: 15032578, 12949495, 16710608
Leads on, in another pathway, to: pro-defensin alpha 5 is stored in Paneth cell granules (in Alpha-defensins); Pro-HNP1-4 are cleaved to biologically active defensin (in Alpha-defensins)

Reaction 2: Binding of defensins to lipid II
Reaction: Lipid II [plasma membrane] + Defensins that bind Lipid II [extracellular region] => Defensins that bind Lipid II:Lipid II [plasma membrane]
In S. aureus, rather than cause gross membrane changes, HNP-1 (de Leeuw et al. 2010) and hBD3 (Sass et al. 2011) appear to interfere with cell wall biosynthetic pathways by binding to Lipid II (undecaprenylpyrophosphate-MurNAc[pentapeptide]-GlcNAc), an essential precursor of bacterial cell walls and the target of several antibiotics (Breukink & de Krujiff 2007). The transformation of monomeric lipid II into a polymeric peptidoglycan by the bifunctional S. aureus enzyme Penicillin-binding protein 2 (PBP2) is inhibited by hBD3 (Sass et al. 2011) resulting in local lesions of the cell wall layer through which membranes and cytoplasmic contents ultimately protrude.
Where:
  Defensins that bind Lipid II = any of DEFB103A(23-67), DEFA1(65-94)
  Defensins that bind Lipid II:Lipid II = complex of Lipid II, Defensins that bind Lipid II
PMID: 20385753, 20214904, 16531990

Participating genes (sub-pathways included) (48): ART1, CCR2, CCR6, CD4, DEFA1, DEFA3, DEFA4, DEFA5, DEFA6, DEFB1, DEFB103A, DEFB104A, DEFB105A, DEFB106A, DEFB107A, DEFB108A, DEFB108B, DEFB109B, DEFB110, DEFB112, DEFB113, DEFB114, DEFB115, DEFB116, DEFB117, DEFB118, DEFB119, DEFB121, DEFB123, DEFB124, DEFB125, DEFB126, DEFB127, DEFB128, DEFB129, DEFB130A, DEFB130B, DEFB131A, DEFB132, DEFB133, DEFB134, DEFB135, DEFB136, DEFB4A, PRSS2, PRSS3, TLR1, TLR2
HIV-1 M:B_HXB2R genes: env